Ligand: evorpacept
Type: peptide

Targets:
1. CD47 [Cd47] (fusion protein, binding; pKd 7.2; mouse; PMID 30133535)
2. CD47 [Cd47] (fusion protein, binding; pKd 7.6; rat; PMID 30133535)
3. CD47 [CD47] (fusion protein, binding; pKd 9.0; human; PMID 30133535)
4. CD47 (fusion protein, binding; pKd 9.0; monkey; PMID 30133535)